Alternate Carbon Metabolism in Escherichia coli S88
Subsystem of iECS88_1305, a genome-scale metabolic model of Escherichia coli S88. It holds 168 reactions and 145 genes.

1. Arabinose-5-phosphate isomerase (A5PISO), EC 5.3.1.13
   D-Ribulose 5-phosphate <=> D-Arabinose 5-phosphate  (cytosol)
   Genes: kdsD [ECS88_3580] or gutQ [ECS88_2971]

2. Alpha-amylase (AAMYL)
   1,4-alpha-D-glucan => Maltohexaose  (cytosol)
   Genes: amyA [ECS88_1981]

3. Amylomaltase (maltohexaose) (AMALT4), EC 2.4.1.25
   Maltose + Maltohexaose => D-Glucose + Maltoheptaose  (cytosol)
   Genes: malQ [ECS88_3805]

4. D-glucose O-acetyltransferase (GLCATr), EC 2.3.1.79
   Acetyl-CoA + D-Glucose <=> 6-Acetyl-D-glucose + CoA  (cytosol)
   Genes: maa [ECS88_0456]

5. Xylose isomerase (XYLI2), EC 5.3.1.5
   D-Glucose <=> D-Fructose  (cytosol)
   Genes: xylA [ECS88_3983]

6. Hexokinase (D-fructose:ATP) (HEX7), EC 2.7.1.1, 2.7.1.4
   ATP + D-Fructose => ADP + D-Fructose 6-phosphate + H+  (cytosol)
   Genes: mak [ECS88_0389]

7. Allulose 6-phosphate epimerase (ALLULPE), EC 5.1.3.-
   Allulose 6-phosphate <=> D-Fructose 6-phosphate  (cytosol)
   Genes: alsE [ECS88_4585]

8. D-fructose 6-phosphate phosphatase (F6PP)
   D-Fructose 6-phosphate + H2O => D-Fructose + Phosphate  (cytosol)
   Genes: ybiV [ECS88_0839]

9. Mannitol-1-phosphate 5-dehydrogenase (M1PD), EC 1.1.1.17
   D-Mannitol 1-phosphate + NAD+ <=> D-Fructose 6-phosphate + H+ + NADH  (cytosol)
   Genes: mtlD [ECS88_4013]

10. Mannose-6-phosphate isomerase (MAN6PI), EC 5.3.1.8
   D-Mannose 6-phosphate <=> D-Fructose 6-phosphate  (cytosol)
   Genes: manA [ECS88_1659]

11. Sorbitol-6-phosphate dehydrogenase (SBTPD), EC 1.1.1.140
   NAD+ + D-Sorbitol 6-phosphate <=> D-Fructose 6-phosphate + H+ + NADH  (cytosol)
   Genes: srlD [ECS88_2968]

12. Maltodextrin glucosidase (maltoheptaose) (MLTG5), EC 3.2.1.20
   H2O + Maltoheptaose => D-Glucose + Maltohexaose  (cytosol)
   Genes: malZ [ECS88_0398]

13. Maltodextrin glucosidase (maltohexaose) (MLTG4), EC 3.2.1.20
   H2O + Maltohexaose => D-Glucose + Maltopentaose  (cytosol)
   Genes: malZ [ECS88_0398]

14. Amylomaltase (maltopentaose) (AMALT3), EC 2.4.1.25
   Maltose + Maltopentaose => D-Glucose + Maltohexaose  (cytosol)
   Genes: malQ [ECS88_3805]

15. Maltodextrin phosphorylase (maltohexaose) (MLTP2), EC 2.4.1.1
   Maltohexaose + Phosphate <=> D-Glucose 1-phosphate + Maltopentaose  (cytosol)
   Genes: malP [ECS88_3806]

16. Maltodextrin phosphorylase (maltopentaose) (MLTP1), EC 2.4.1.1
   Maltopentaose + Phosphate <=> D-Glucose 1-phosphate + Maltotetraose  (cytosol)
   Genes: malP [ECS88_3806]

17. Maltodextrin phosphorylase (maltoheptaose) (MLTP3), EC 2.4.1.1
   Maltoheptaose + Phosphate <=> D-Glucose 1-phosphate + Maltohexaose  (cytosol)
   Genes: malP [ECS88_3806]

18. Phosphoglucomutase (PGMT), EC 5.4.2.2, 5.4.2.8, 5.4.2.5
   D-Glucose 1-phosphate <=> D-Glucose 6-phosphate  (cytosol)
   Genes: yqaB [ECS88_2957] or pgm [ECS88_0725]

19. Alpha,alpha-trehalose-phosphate synthase (UDP-forming) (TRE6PS), EC 2.4.1.15
   D-Glucose 6-phosphate + UDPglucose => H+ + Alpha,alpha'-Trehalose 6-phosphate + UDP  (cytosol)
   Genes: otsA [ECS88_1951]

20. Trehalose-6-phosphate hydrolase (TRE6PH), EC 3.2.1.93, 3.2.1.122
   H2O + Alpha,alpha'-Trehalose 6-phosphate => D-Glucose 6-phosphate + D-Glucose  (cytosol)
   Genes: treC [ECS88_4829]

21. Trehalose-phosphatase (TRE6PP), EC 3.1.3.12
   H2O + Alpha,alpha'-Trehalose 6-phosphate => Phosphate + Trehalose  (cytosol)
   Genes: otsB [ECS88_1952]

22. Alpha,alpha-trehalase (TREH), EC 3.2.1.28
   H2O + Trehalose => 2 D-Glucose  (cytosol)
   Genes: treF [ECS88_3932]

23. UDPglucose--hexose-1-phosphate uridylyltransferase (UGLT), EC 2.7.7.12
   Alpha-D-Galactose 1-phosphate + UDPglucose <=> D-Glucose 1-phosphate + UDPgalactose  (cytosol)
   Genes: galT [ECS88_0774]

24. UDPglucose 4-epimerase (UDPG4E), EC 5.1.3.2
   UDPglucose <=> UDPgalactose  (cytosol)
   Genes: galE [ECS88_0775]

25. Amylomaltase (maltotetraose) (AMALT2), EC 2.4.1.25
   Maltose + Maltotetraose => D-Glucose + Maltopentaose  (cytosol)
   Genes: malQ [ECS88_3805]

26. Maltodextrin glucosidase (maltopentaose) (MLTG3), EC 3.2.1.20, 3.2.1.74
   H2O + Maltopentaose => D-Glucose + Maltotetraose  (cytosol)
   Genes: malZ [ECS88_0398]

27. Maltodextrin glucosidase (maltotetraose) (MLTG2)
   H2O + Maltotetraose => D-Glucose + Maltotriose  (cytosol)
   Genes: malZ [ECS88_0398]

28. Amylomaltase (maltotriose) (AMALT1), EC 2.4.1.25
   Maltose + Maltotriose => D-Glucose + Maltotetraose  (cytosol)
   Genes: malQ [ECS88_3805]

29. Maltodextrin glucosidase (maltotriose) (MLTG1), EC 3.2.1.20
   H2O + Maltotriose => D-Glucose + Maltose  (cytosol)
   Genes: malZ [ECS88_0398]

30. Maltose O-acetyltransferase (MALTATr), EC 2.3.1.79
   Acetyl-CoA + Maltose <=> Acetyl-maltose + CoA  (cytosol)
   Genes: maa [ECS88_0456]

31. Alpha-amylase (periplasm) (AAMYLpp)
   1,4-alpha-D-glucan => Maltohexaose  (periplasm)
   Genes: malS [ECS88_3990]

32. Arbutin 6-phosphate glucohydrolase (AB6PGH), EC 3.2.1.86
   Arbutin 6-phosphate + H2O => D-Glucose 6-phosphate + Hydroquinone  (cytosol)
   Genes: bglA [ECS88_3181]

33. Acetyl-CoA:acetoacetyl-CoA transferase (ACACCT), EC 2.8.3.9, 2.8.3.8
   Acetoacetate + Acetyl-CoA => Acetoacetyl-CoA + Acetate  (cytosol)
   Genes: atoD [ECS88_2370] and atoA [ECS88_2371]

34. N-acetylmuramate 6-phosphate hydrolase (ACM6PH), EC 4.2.1.126
   N-acetylmuramate 6-phosphate + H2O => N-Acetyl-D-glucosamine 6-phosphate + D-Lactate  (cytosol)
   Genes: yfeU [ECS88_2616]

35. N-acetylglucosamine-6-phosphate deacetylase (AGDC), EC 3.5.1.25
   N-Acetyl-D-glucosamine 6-phosphate + H2O => Acetate + D-Glucosamine 6-phosphate  (cytosol)
   Genes: nagA [ECS88_0702]

36. Glucosamine-6-phosphate deaminase (G6PDA), EC 3.5.99.6
   D-Glucosamine 6-phosphate + H2O => D-Fructose 6-phosphate + Ammonium  (cytosol)
   Genes: nagB [ECS88_0703]

37. N-acetylmannosamine 6-phosphate epimerase (AMANAPEr), EC 5.1.3.9
   N-Acetyl-D-mannosamine 6-phosphate <=> N-Acetyl-D-glucosamine 6-phosphate  (cytosol)
   Genes: nanE [ECS88_3600]

38. N-Acetylneuraminate lyase (ACNML), EC 4.1.3.3
   N-Acetylneuraminate => N-Acetyl-D-mannosamine + Pyruvate  (cytosol)
   Genes: nanA [ECS88_3602]

39. N-acetyl-D-mannosamine kinase (AMANK), EC 2.7.1.60
   N-Acetyl-D-mannosamine + ATP => N-Acetyl-D-mannosamine 6-phosphate + ADP + H+  (cytosol)
   Genes: nanK [ECS88_3599]

40. 2-dehydro-3-deoxy-6-phosphogalactonate aldolase (DDPGALA), EC 4.1.2.21, 4.1.2.55
   2-Dehydro-3-deoxy-D-galactonate 6-phosphate <=> Glyceraldehyde 3-phosphate + Pyruvate  (cytosol)
   Genes: dgoA [ECS88_4116]

41. Tagatose-bisphosphate aldolase (TGBPA), EC 4.1.2.40
   D-Tagatose 1,6-biphosphate <=> Dihydroxyacetone phosphate + Glyceraldehyde 3-phosphate  (cytosol)
   Genes: (kbaZ [ECS88_3518] and kbaY [ECS88_3525]) or (gatZ [ECS88_2237] and gatY [ECS88_2238])

42. L-fuculose 1-phosphate aldolase (FCLPA), EC 4.1.2.17
   L-Fuculose 1-phosphate <=> Dihydroxyacetone phosphate + L-Lactaldehyde  (cytosol)
   Genes: ygbL [ECS88_3005] or fucA [ECS88_3069]

43. Glycerol-3-phosphate dehydrogenase (NADP) (G3PD2), EC 1.1.1.94
   Glycerol 3-phosphate + NADP+ <=> Dihydroxyacetone phosphate + H+ + NADPH  (cytosol)
   Genes: gpsA [ECS88_4025]

44. Rhamnulose-1-phosphate aldolase (RMPA), EC 4.1.2.19
   L-Rhamnulose 1-phosphate <=> Dihydroxyacetone phosphate + L-Lactaldehyde  (cytosol)
   Genes: rhaD [ECS88_4349]

45. Lactaldehyde dehydrogenase (LCADi), EC 1.2.1.22
   H2O + L-Lactaldehyde + NAD+ => 2 H+ + L-Lactate + NADH  (cytosol)
   Genes: aldA [ECS88_1511]

46. Lacaldehyde reductase (S-propane-1,2-diol forming) (LCARS), EC 1.1.1.77
   H+ + L-Lactaldehyde + NADH <=> (S)-Propane-1,2-diol + NAD+  (cytosol)
   Genes: fucO [ECS88_3068]

47. Methylisocitrate lyase (MCITL2), EC 4.1.3.30
   Methylisocitrate <=> Pyruvate + Succinate  (cytosol)
   Genes: prpB [ECS88_0343]

48. Propanoyl-CoA: succinate CoA-transferase (PPCSCT), EC 2.8.3.1
   Propanoyl-CoA + Succinate => Propionate (n-C3:0) + Succinyl-CoA  (cytosol)
   Genes: scpC

49. Acetate-CoA ligase (ADP-forming) (ACCOAL), EC 6.2.1.13
   ATP + CoA + Propionate (n-C3:0) => ADP + Phosphate + Propanoyl-CoA  (cytosol)
   Genes: acs [ECS88_4562]

50. 2-methylcitrate synthase (MCITS), EC 2.3.3.5
   H2O + Oxaloacetate + Propanoyl-CoA => 2-Methylcitrate + CoA + H+  (cytosol)
   Genes: prpC [ECS88_0344]

51. 2-methylcitrate dehydratase (MCITD), EC 4.2.1.79
   2-Methylcitrate => Cis-2-Methylaconitate + H2O  (cytosol)
   Genes: prpD [ECS88_0345]

52. 2-methylisocitrate dehydratase (MICITDr), EC 4.2.1.99
   Cis-2-Methylaconitate + H2O <=> Methylisocitrate  (cytosol)
   Genes: acnB [ECS88_0127]

53. Phosphate acetyltransferase (PTA2), EC 2.3.1.8, 2.3.1.222
   Phosphate + Propanoyl-CoA => CoA + Propanoyl phosphate  (cytosol)
   Genes: pta [ECS88_2444]

54. Propionate kinase (PPAKr), EC 2.7.2.15
   ADP + Propanoyl phosphate <=> ATP + Propionate (n-C3:0)  (cytosol)
   Genes: tdcD [ECS88_3508]

55. Methylmalonyl-CoA mutase (MMM)
   Succinyl-CoA => (S)-Methylmalonyl-CoA  (cytosol)
   Genes: scpC

56. Methylmalonyl-CoA mutase (MMM2), EC 5.4.99.2
   Succinyl-CoA => (R)-Methylmalonyl-CoA  (cytosol)
   Genes: scpC

57. Adenosine hydrolase (ADNUC), EC 3.2.2.8, 3.2.2.7, 3.2.2.1
   Adenosine + H2O => Adenine + D-Ribose  (cytosol)
   Genes: rihC [ECS88_0029]

58. Ribokinase (RBK), EC 2.7.1.15
   ATP + D-Ribose => ADP + H+ + Alpha-D-Ribose 5-phosphate  (cytosol)
   Genes: rbsK [ECS88_4174]

59. Phosphopentomutase (PPM), EC 5.4.2.7, 5.4.2.2
   Alpha-D-Ribose 1-phosphate <=> Alpha-D-Ribose 5-phosphate  (cytosol)
   Genes: yhfW [ECS88_3765] or deoB [ECS88_5064]

60. Ribose 5-phosphate phosphatase (R5PP)
   H2O + Alpha-D-Ribose 5-phosphate => Phosphate + D-Ribose  (cytosol)
   Genes: ybiV [ECS88_0839]

61. Alcohol dehydrogenase (glycerol) (ALCD19), EC 1.1.1.72, 1.1.1.21
   D-Glyceraldehyde + H+ + NADH <=> Glycerol + NAD+  (cytosol)
   Genes: frmA [ECS88_0356]

62. Glycerol dehydrogenase (GLYCDx), EC 1.1.1.6
   Glycerol + NAD+ => Dihydroxyacetone + H+ + NADH  (cytosol)
   Genes: gldA [ECS88_4401]

63. Dihydroxyacetone phosphotransferase (DHAPT), EC 2.7.1.121
   Dihydroxyacetone + Phosphoenolpyruvate => Dihydroxyacetone phosphate + Pyruvate  (cytosol)
   Genes: dhaK [ECS88_1268] and dhaL [ECS88_1267] and dhaH [ECS88_1266] and ptsH [ECS88_2605] and ptsI [ECS88_2606]

64. Glycerol kinase (GLYK), EC 2.7.1.30
   ATP + Glycerol => ADP + Glycerol 3-phosphate + H+  (cytosol)
   Genes: glpK [ECS88_4376]

65. Glycerol-3-phosphatase (G3PT), EC 3.1.3.2, 3.1.3.21
   Glycerol 3-phosphate + H2O => Glycerol + Phosphate  (cytosol)
   Genes: ybiV [ECS88_0839]

66. Aldehyde dehydrogenase (propanal, NADP) (ALDD3y)
   H2O + NADP+ + Propanal => 2 H+ + NADPH + Propionate (n-C3:0)  (cytosol)
   Genes: aldB [ECS88_4004]

67. Aldehyde dehydrogenase (butanal, NAD) (ALDD4)
   Butanal + H2O + NAD+ => Butyrate (n-C4:0) + 2 H+ + NADH  (cytosol)

68. Acetyl-CoA:butyrate-CoA transferase (BUTCT), EC 2.8.3.8
   Acetyl-CoA + Butyrate (n-C4:0) => Acetate + Butanoyl-CoA  (cytosol)
   Genes: atoD [ECS88_2370] and atoA [ECS88_2371]

69. Allose kinase (ALLK), EC 2.7.1.55
   D-Allose + ATP => ADP + D-Allose 6-phosphate + H+  (cytosol)
   Genes: alsK [ECS88_4584]

70. Allose 6-phosphate isomerase (ALLPI), EC 5.3.1.6
   D-Allose 6-phosphate <=> Allulose 6-phosphate  (cytosol)
   Genes: rpiB [ECS88_4591]

71. Allantoate amidohydrolase (ALLTAMH), EC 3.5.3.9
   Allantoate + 2 H2O + 2 H+ => CO2 + 2 Ammonium + (-)-Ureidoglycolate  (cytosol)
   Genes: allC [ECS88_0515]

72. Ureidoglycolate dehydrogenase (URDGLYCD), EC 1.1.1.154, 1.1.1.350
   NAD+ + (-)-Ureidoglycolate => H+ + NADH + Oxalureate  (cytosol)
   Genes: allD [ECS88_0516]

73. Altronate hydrolase (ALTRH), EC 4.2.1.7
   D-Altronate => 2-Dehydro-3-deoxy-D-gluconate + H2O  (cytosol)
   Genes: uxaA [ECS88_3487]

74. 2-dehydro-3-deoxygluconokinase (DDGLK), EC 2.7.1.45, 2.7.1.178
   2-Dehydro-3-deoxy-D-gluconate + ATP => 2-Dehydro-3-deoxy-D-gluconate 6-phosphate + ADP + H+  (cytosol)
   Genes: kdgK [ECS88_3940]

75. L-arabinose isomerase (ARAI), EC 5.3.1.4, 5.3.1.5
   L-Arabinose <=> L-Ribulose  (cytosol)
   Genes: araA [ECS88_0065]

76. L-ribulokinase (L-ribulose) (RBK_L1), EC 2.7.1.16
   ATP + L-Ribulose => ADP + H+ + L-Ribulose 5-phosphate  (cytosol)
   Genes: araB [ECS88_0066]

77. L-ribulose-phosphate 4-epimerase (RBP4E), EC 5.1.3.4
   L-Ribulose 5-phosphate <=> D-Xylulose 5-phosphate  (cytosol)
   Genes: ulaF [ECS88_4784] or sgbE [ECS88_4003] or araD [ECS88_0064]

78. L-ascorbate 6-phosphate lactonase (ASCBPL), EC 3.1.1.-
   L-ascorbate-6-phosphate + H2O => 3-keto-L-gulonate-6-phosphate + H+  (cytosol)
   Genes: ulaG [ECS88_4778]

79. 3-keto-L-gulonate 6-phosphate decarboxylase (KG6PDC), EC 4.1.1.85
   3-keto-L-gulonate-6-phosphate + H+ => CO2 + L-Xylulose 5-phosphate  (cytosol)
   Genes: ulaD [ECS88_4782] or sgbH [ECS88_4001]

80. L-xylulose 5-phosphate 3-epimerase (X5PL3E), EC 5.-.-.-, 5.1.3.22
   L-Xylulose 5-phosphate => L-Ribulose 5-phosphate  (cytosol)
   Genes: ulaE [ECS88_4783]

81. 2,3-diaminopropionate amonnia lyase (DAPAL), EC 4.3.1.15
   2,3-diaminopropionate + H2O => 2 Ammonium + Pyruvate  (cytosol)
   Genes: ygeX [ECS88_3150]

82. Cytidine hydrolase (CYTDH), EC 3.2.2.3, 3.2.2.8
   Cytidine + H2O => Cytosine + D-Ribose  (cytosol)
   Genes: rihB [ECS88_2310] or rihA [ECS88_0686] or rihC [ECS88_0029]

83. Diacetylchitobiose-6-phosphate hydrolase (DC6PH)
   Diacetylchitobiose-6-phosphate + H2O => N-Acetyl-D-glucosamine 6-phosphate + N-Acetyl-D-glucosamine  (cytosol)
   Genes: chbF [ECS88_1786]

84. Dihydropteridine reductase (DHPTDNR), EC 1.5.1.34
   6,7-Dihydropteridine + 3 H+ + NADPH => NADP+ + 5,6,7,8-tetrahydropteridine  (cytosol)
   Genes: nfnB [ECS88_0615] Closed in the default model.

85. Dihydropteridine reductase (NADH) (DHPTDNRN), EC 1.5.1.34
   6,7-Dihydropteridine + 3 H+ + NADH => NAD+ + 5,6,7,8-tetrahydropteridine  (cytosol)
   Genes: nfnB [ECS88_0615] Closed in the default model.

86. 2,5-diketo-D-gluconate reductase (DKGLCNR1)
   2,5-diketo-D-gluconate + H+ + NADPH => 2-Dehydro-L-gulonate + NADP+  (cytosol)
   Genes: dkgB [ECS88_0222] or dkgA [ECS88_3392]

87. 2-Dehydro-L-gulonate reductase to gluconate (NADH) (2DGULRGx)
   2-Dehydro-L-gulonate + H+ + NADH => D-Gluconate + NAD+  (cytosol)
   Genes: tiaE [ECS88_3972]

88. Gluconokinase (GNK), EC 2.7.1.12
   ATP + D-Gluconate => 6-Phospho-D-gluconate + ADP + H+  (cytosol)
   Genes: gntK [ECS88_3834]

89. 2-Dehydro-L-gulonate reductase to gluconate (NADPH) (2DGULRGy)
   2-Dehydro-L-gulonate + H+ + NADPH => D-Gluconate + NADP+  (cytosol)
   Genes: tiaE [ECS88_3972]

90. 2-dehydro-L-gulonate reductase (NADH) (2DGULRx)
   2-Dehydro-L-gulonate + H+ + NADH => L-Idonate + NAD+  (cytosol)
   Genes: tiaE [ECS88_3972]

91. 2-dehydro-L-gulonate reductase (NADPH) (2DGULRy)
   2-Dehydro-L-gulonate + H+ + NADPH => L-Idonate + NADP+  (cytosol)
   Genes: tiaE [ECS88_3972]

92. 2,5-diketo-D-gluconate reductase (NADH) (DKGLCNR2x)
   2,5-diketo-D-gluconate + H+ + NADH => 5-Dehydro-D-gluconate + NAD+  (cytosol)
   Genes: tiaE [ECS88_3972]

93. 2,5-diketo-D-gluconate reductase (NADPH) (DKGLCNR2y), EC 1.1.1.215
   2,5-diketo-D-gluconate + H+ + NADPH => 5-Dehydro-D-gluconate + NADP+  (cytosol)
   Genes: tiaE [ECS88_3972]

94. 2,3 dioxo-L-gulonate reductase (DOGULNR), EC 1.1.1.130
   2,3-Dioxo-L-gulonate + H+ + NADH => 3-Dehydro-L-gulonate + NAD+  (cytosol)
   Genes: yiaK [ECS88_3994]

95. 3-keto-L-gulonate kinase (3KGK), EC 2.7.1.53
   3-Dehydro-L-gulonate + ATP => 3-keto-L-gulonate-6-phosphate + ADP + H+  (cytosol)
   Genes: lyxK [ECS88_4000]

96. D(-)-tartrate dehydratase (DTARTD), EC 4.2.1.81
   D-tartrate => H2O + Oxaloacetate  (cytosol)
   Genes: fumA [ECS88_1658]

97. L-fucose isomerase (FCI), EC 5.3.1.3
   L-Fucose <=> L-fuculose  (cytosol)
   Genes: fucI [ECS88_3071]

98. L-fuculokinase (FCLK), EC 2.7.1.51
   ATP + L-fuculose => ADP + L-Fuculose 1-phosphate + H+  (cytosol)
   Genes: fucK [ECS88_3072]

99. Fructose-1-phosphate kinase (FRUK), EC 2.7.1.56
   ATP + D-Fructose 1-phosphate => ADP + D-Fructose 1,6-bisphosphate + H+  (cytosol)
   Genes: fruK [ECS88_2316]

100. Glycerol-2-phosphate phosphatase (G2PP), EC 3.1.3.19
   Glycerol 2-phosphate + H2O => Glycerol + Phosphate  (cytosol)
   Genes: suhB [ECS88_2709]

101. Glycerol 2-phosphate phosphatase (periplasmic) (G2PPpp), EC 3.1.3.19
   Glycerol 2-phosphate + H2O => Glycerol + Phosphate  (periplasm)
   Genes: aphA [ECS88_4544]

102. Glucarate dehydratase (GLCRD), EC 4.2.1.40
   D-Glucarate => 5-Dehydro-4-deoxy-D-glucarate + H2O  (cytosol)
   Genes: gudX [ECS88_3056] or gudD [ECS88_3055]

103. 5-dehydro-4-deoxyglucarate aldolase (GLCRAL), EC 4.1.2.20
   5-Dehydro-4-deoxy-D-glucarate => 2-Hydroxy-3-oxopropanoate + Pyruvate  (cytosol)
   Genes: garL [ECS88_3514]

104. Hydroxypyruvate isomerase (HPYRI), EC 5.3.1.22
   Hydroxypyruvate <=> 2-Hydroxy-3-oxopropanoate  (cytosol)
   Genes: hyi [ECS88_0507]

105. Tartronate semialdehyde reductase (TRSARr), EC 1.1.1.60
   2-Hydroxy-3-oxopropanoate + H+ + NADH <=> (R)-Glycerate + NAD+  (cytosol)
   Genes: glxR [ECS88_0508] or garR [ECS88_3513]

106. Galactitol-1-phosphate dehydrogenase (GLTPD), EC 1.1.1.251
   Galactitol 1-phosphate + NAD+ <=> H+ + NADH + D-Tagatose 6-phosphate  (cytosol)
   Genes: gatD [ECS88_2233]

107. Phosphofructokinase (PFK_2), EC 2.7.1.11, 2.7.1.144, 2.7.1.56
   ATP + D-Tagatose 6-phosphate => ADP + H+ + D-Tagatose 1,6-biphosphate  (cytosol)
   Genes: pfkA [ECS88_4366]

108. Galactarate dehydratase (GALCTD), EC 4.2.1.42
   D-Galactarate => 5-Dehydro-4-deoxy-D-glucarate + H2O  (cytosol)
   Genes: garD [ECS88_3516]

109. L-galactonate oxidoreductase (GALCTLO), EC 1.1.1.
   L-Galactonate + NAD+ => H+ + NADH + D-Tagaturonate  (cytosol)
   Genes: yjjN [ECS88_4979]

110. Glucuronate isomerase (D-galacturonate) (GUI2), EC 5.3.1.12
   D-Galacturonate <=> D-Tagaturonate  (cytosol)
   Genes: uxaC [ECS88_3488]

111. Tagaturonate reductase (TAGURr), EC 1.1.1.58
   D-Altronate + NAD+ <=> H+ + NADH + D-Tagaturonate  (cytosol)
   Genes: uxaB [ECS88_1598]

112. Galactonate dehydratase (GALCTND), EC 4.2.1.140, 4.2.1.6
   D-Galactonate => 2-Dehydro-3-deoxy-D-galactonate + H2O  (cytosol)
   Genes: dgoD [ECS88_4115]

113. 2-dehydro-3-deoxygalactonokinase (DDGALK), EC 2.7.1.58, 2.7.1.178
   2-Dehydro-3-deoxy-D-galactonate + ATP => 2-Dehydro-3-deoxy-D-galactonate 6-phosphate + ADP + H+  (cytosol)
   Genes: dgoK [ECS88_4117]

114. Glucuronate isomerase (D-glucuronate) (GUI1), EC 5.3.1.12
   D-Glucuronate <=> D-Fructuronate  (cytosol)
   Genes: uxaC [ECS88_3488]

115. Mannonate oxidoreductase (MANAO), EC 1.1.1.57
   D-Mannonate + NAD+ <=> D-Fructuronate + H+ + NADH  (cytosol)
   Genes: uxuB [ECS88_4941]

116. Aldose-1-epimerase (GALM2pp), EC 5.1.3.3
   Beta D-Galactose => D-Galactose  (periplasm)
   Genes: galM [ECS88_0772]

117. A-galactosidase (melibiose) (GALS3), EC 3.2.1.22
   H2O + Melibiose => D-Galactose + D-Glucose  (cytosol)
   Genes: melA [ECS88_4621]

118. Galactokinase (GALKr), EC 2.7.1.6
   ATP + D-Galactose <=> ADP + Alpha-D-Galactose 1-phosphate + H+  (cytosol)
   Genes: wcaK [ECS88_2142] or galK [ECS88_0773]

119. Hydroxypyruvate reductase (NADH) (HPYRRx), EC 1.1.1.26, 1.1.1.29, 1.1.1.81
   H+ + Hydroxypyruvate + NADH => (R)-Glycerate + NAD+  (cytosol)
   Genes: ycdW [ECS88_1044] or tiaE [ECS88_3972]

120. Hydroxypyruvate reductase (NADPH) (HPYRRy), EC 1.1.1.79, 1.1.1.81
   H+ + Hydroxypyruvate + NADPH => (R)-Glycerate + NADP+  (cytosol)
   Genes: ycdW [ECS88_1044] or tiaE [ECS88_3972]

121. Acetyl-CoA:hexanoate-CoA transferase (HXCT), EC 2.8.3.8
   Acetyl-CoA + Hexanoate (n-C6:0) => Acetate + Hexanoyl-CoA (n-C6:0CoA)  (cytosol)
   Genes: atoD [ECS88_2370] and atoA [ECS88_2371]

122. B-galactosidase (LACZ), EC 3.2.1.23, 3.2.1.108
   H2O + Lactose => D-Galactose + D-Glucose  (cytosol)
   Genes: lacZ [ECS88_0351]

123. B-galactosidase (LACZpp), EC 3.2.1.23, 3.2.1.108
   H2O + Lactose => D-Galactose + D-Glucose  (periplasm)
   Genes: bglX [ECS88_2276]

124. Lyxose isomerase (LYXI), EC 5.3.1.-
   L-Lyxose => L-Xylulose  (cytosol)
   Genes: rhaA [ECS88_4350]

125. L-xylulokinase (XYLK2), EC 2.7.1.53
   ATP + L-Xylulose => ADP + H+ + L-Xylulose 5-phosphate  (cytosol)
   Genes: araB [ECS88_0066] or lyxK [ECS88_4000]

126. Malate decarboxylating oxidoreductase (decarboxylating) (MALDDH), EC 1.1.1.83
   D-Malate + NAD+ => CO2 + NADH + Pyruvate  (cytosol)
   Genes: dmlA

127. D-mannonate hydrolyase (MNNH), EC 4.2.1.8
   D-Mannonate => 2-Dehydro-3-deoxy-D-gluconate + H2O  (cytosol)
   Genes: uxuA [ECS88_4940]

128. 2-Oxobutanoate formate lyase (OBTFL), EC 2.3.1.54
   2-Oxobutanoate + CoA => Formate + Propanoyl-CoA  (cytosol)
   Genes: ((pflA [ECS88_0930] and tdcE [ECS88_3507]) and yfiD [ECS88_2753]) or (pflA [ECS88_0930] and tdcE [ECS88_3507])

129. Formyl-CoA Transferase (FORCT), EC 2.8.3.16
   Formyl-CoA(4-) + Oxalate <=> Formate + Oxalyl-CoA  (cytosol)
   Genes: frc [ECS88_2569]

130. Oxalyl-CoA decarboxylase (OXCDC), EC 4.1.1.8
   H+ + Oxalyl-CoA => CO2 + Formyl-CoA(4-)  (cytosol)
   Genes: oxc [ECS88_2568]

131. Phosphoglycolate phosphatase (PGLYCP), EC 3.1.3.18
   2-Phosphoglycolate + H2O => Glycolate + Phosphate  (cytosol)
   Genes: gph [ECS88_3770]

132. Glycolate oxidase (GLYCTO2)
   Glycolate + Ubiquinone-8 => Glyoxylate + Ubiquinol-8  (cytosol)
   Genes: glcD [ECS88_3354] and glcF [ECS88_3352] and glcE [ECS88_3353]

133. Glycolate oxidase (GLYCTO3)
   Glycolate + Menaquinone 8 => Glyoxylate + Menaquinol 8  (cytosol)
   Genes: glcD [ECS88_3354] and glcF [ECS88_3352] and glcE [ECS88_3353]

134. Glycolate oxidase (GLYCTO4)
   2-Demethylmenaquinone 8 + Glycolate => 2-Demethylmenaquinol 8 + Glyoxylate  (cytosol)
   Genes: glcD [ECS88_3354] and glcF [ECS88_3352] and glcE [ECS88_3353]

135. Phytase (periplasm) (PHYTSpp)
   6 H2O + Myo-Inositol hexakisphosphate => Myo-Inositol + 6 Phosphate  (periplasm)
   Genes: appA [ECS88_1002]

136. Phosphopentomutase 2 (deoxyribose) (PPM2), EC 5.4.2.7
   2-Deoxy-D-ribose 1-phosphate <=> 2-Deoxy-D-ribose 5-phosphate  (cytosol)
   Genes: deoB [ECS88_5064]

137. Deoxyribose-phosphate aldolase (DRPA), EC 4.1.2.4
   2-Deoxy-D-ribose 5-phosphate => Acetaldehyde + Glyceraldehyde 3-phosphate  (cytosol)
   Genes: deoC [ECS88_5062]

138. Aldehyde dehydrogenase (acetaldehyde, NADP) (ALDD2y), EC 1.2.1.4, 1.2.1.-, 1.2.1.5
   Acetaldehyde + H2O + NADP+ => Acetate + 2 H+ + NADPH  (cytosol)
   Genes: aldB [ECS88_4004]

139. Phosphomannomutase (PMANM), EC 5.4.2.8
   D-Mannose 1-phosphate <=> D-Mannose 6-phosphate  (cytosol)
   Genes: cpsG [ECS88_2145]

140. Mannose 6-phosphate phosphatase (MN6PP)
   H2O + D-Mannose 6-phosphate => D-Mannose + Phosphate  (cytosol)
   Genes: ybiV [ECS88_0839]

141. Hexokinase (D-mannose:ATP) (HEX4), EC 2.7.1.1, 2.7.1.7
   ATP + D-Mannose => ADP + H+ + D-Mannose 6-phosphate  (cytosol)

142. L-rhamnose isomerase (RMI), EC 5.3.1.14
   L-Rhamnose <=> L-Rhamnulose  (cytosol)
   Genes: rhaA [ECS88_4350]

143. Rhamnulokinase (RMK), EC 2.7.1.5
   ATP + L-Rhamnulose => ADP + H+ + L-Rhamnulose 1-phosphate  (cytosol)
   Genes: rhaB [ECS88_4351]

144. L(+)-tartrate dehydratase (TARTD), EC 4.2.1.32
   L-tartrate => H2O + Oxaloacetate  (cytosol)
   Genes: ttdA [ECS88_3459] and ttdB [ECS88_3460]

145. Taurine dioxygenase (TAUDO), EC 1.14.11.17
   2-Oxoglutarate + O2 + Taurine => Aminoacetaldehyde + CO2 + H+ + Sulfite + Succinate  (cytosol)
   Genes: tauD [ECS88_0365]

146. UDP-N-acetyl-D-galactosamine pyrophosphohydrolase (periplasm) (UACGALPpp), EC 3.6.1.45
   H2O + UDP-N-acetyl-D-galactosamine => N-Acetyl-D-galactosamine 1-phosphate + 2 H+ + UMP  (periplasm)
   Genes: ushA [ECS88_0477]

147. N-acetyl-D-galactosamine 1-phosphatase (periplasm) (ACGAL1PPpp), EC 3.1.3.10
   N-Acetyl-D-galactosamine 1-phosphate + H2O => N-Acetyl-D-galactosamine + Phosphate  (periplasm)

148. UDP-N-acetyl-D-glucosamine pyrophosphohydrolase (periplasm) (UACGAMPpp), EC 3.6.1.45
   H2O + UDP-N-acetyl-D-glucosamine => N-Acetyl-D-glucosamine 1-phosphate + 2 H+ + UMP  (periplasm)
   Genes: ushA [ECS88_0477]

149. N-acetyl-D-glucosamine 1-phosphatase (periplasm) (ACGAM1PPpp), EC 3.1.3.10
   N-Acetyl-D-glucosamine 1-phosphate + H2O => N-Acetyl-D-glucosamine + Phosphate  (periplasm)

150. Alpha,alpha-trehalase (periplasm) (TREHpp), EC 3.2.1.28
   H2O + Trehalose => 2 D-Glucose  (periplasm)
   Genes: treA [ECS88_1265]

151. UDPgalactose pyrophosphohydrolase (UDPGALPpp), EC 3.6.1.45
   H2O + UDPgalactose => Alpha-D-Galactose 1-phosphate + 2 H+ + UMP  (periplasm)
   Genes: ushA [ECS88_0477]

152. D-galactose 1-phosphatase (GAL1PPpp), EC 3.1.3.94
   Alpha-D-Galactose 1-phosphate + H2O => D-Galactose + Phosphate  (periplasm)
   Genes: agp [ECS88_1016]

153. UDPglucose pyrophosphohydrolase (UDPGPpp), EC 3.6.1.8, 3.6.1.45, 3.6.1.9
   H2O + UDPglucose => D-Glucose 1-phosphate + 2 H+ + UMP  (periplasm)
   Genes: ushA [ECS88_0477]

154. UDP-D-glucuronate pyrophosphohydrolase (periplasm) (UGLCURPpp)
   H2O + UDP-D-glucuronate => D-Glucuronate 1-phosphate + 2 H+ + UMP  (periplasm)
   Genes: ushA [ECS88_0477]

155. Glucuronate 1-phosphate phosphatase (periplasm) (GUR1PPpp)
   D-Glucuronate 1-phosphate + H2O => D-Glucuronate + Phosphate  (periplasm)

156. Uridine hydrolase (URIH), EC 3.2.2.3
   H2O + Uridine => D-Ribose + Uracil  (cytosol)
   Genes: rihB [ECS88_2310] or rihA [ECS88_0686] or rihC [ECS88_0029]

157. Ribose 1-phosphokinase (R1PK)
   ATP + Alpha-D-Ribose 1-phosphate => ADP + H+ + D-Ribose 1,5-bisphosphate  (cytosol)

158. Ribose-1,5-bisphosphokinase (R15BPK), EC 2.7.4.23
   ATP + D-Ribose 1,5-bisphosphate => ADP + 5-Phospho-alpha-D-ribose 1-diphosphate  (cytosol)
   Genes: phnN [ECS88_4595]

159. Ribose 5-phosphate phosphatase (R5PPpp)
   H2O + Alpha-D-Ribose 5-phosphate => Phosphate + D-Ribose  (periplasm)
   Genes: aphA [ECS88_4544]

160. D Tagatose 1 phosphate kinase (TAG1PK)
   ATP + D-Tagatose-1-phosphate => ADP + H+ + D-Tagatose 1,6-biphosphate  (cytosol)
   Genes: pfkB [ECS88_1775]

161. Xylose isomerase (XYLI1), EC 5.3.1.5
   D-Xylose <=> D-Xylulose  (cytosol)
   Genes: xylA [ECS88_3983]

162. Xylulokinase (XYLK), EC 2.7.1.17
   ATP + D-Xylulose => ADP + H+ + D-Xylulose 5-phosphate  (cytosol)
   Genes: araB [ECS88_0066] or xylB [ECS88_3982]

163. Chitobiose-6-phosphate hydrolase (CHITPH)
   Chitobiose-6-phosphate + H2O => N-Acetyl-D-glucosamine 6-phosphate + N-Acetyl-D-glucosamine  (cytosol)
   Genes: chbF [ECS88_1786] Closed in the default model.

164. Salicin hydrolase (SALCNH), EC 3.2.1.21
   H2O + Salicin => 2-(Hydroxymethyl)phenol + D-Glucose  (cytosol)
   Genes: ECS88_1609

165. Cellobiose hydrolase (CLB6PH), EC 3.2.1.86
   Cellobiose 6 phosphate => D-Glucose 6-phosphate + D-Glucose  (cytosol)
   Genes: ECS88_1609

166. Cellobiose hydrolase (CLBH), EC 3.2.1.21, 3.2.1.74
   Cellobiose => 2 D-Glucose  (cytosol)
   Genes: ECS88_1609

167. L-fucose isomerase (ARABDI), EC 5.3.1.3
   D Arabinose <=> D-Ribulose  (cytosol)
   Genes: fucI [ECS88_3071]

168. Galactosamine-6-phosphate isomerase (ACGAL6PI)
   N Acetyl D galactosamine 6 phosphate => D-Tagatose 6-phosphate  (cytosol)
   Genes: agaI [ECS88_3529]